Pathway: L-ascorbate degradation
Organism: Salmonella schwarzengrund (strain CVM19633)

Class: Cofactor degradation

Sub-pathway: D-xylulose 5-phosphate from L-ascorbate
Step 1 of 4: Probable L-ascorbate-6-phosphate lactonase UlaG, gene ulaG (SeSA_A4650), UniProt B4TSH2, EC 3.1.1.-
  L-ascorbate 6-phosphate + H2O = 3-dehydro-L-gulonate 6-phosphate [RHEA:28803]
  Cofactors: a divalent metal cation
  Location: Cytoplasm
  Function: Probably catalyzes the hydrolysis of L-ascorbate-6-P into 3-keto-L-gulonate-6-P. Is essential for L-ascorbate utilization under anaerobic conditions.
  Evidence for the pathway: by sequence model
Step 2 of 4: 3-keto-L-gulonate-6-phosphate decarboxylase UlaD, gene ulaD (SeSA_A4654), UniProt B4TT28, EC 4.1.1.85
  3-dehydro-L-gulonate 6-phosphate + H(+) = L-xylulose 5-phosphate + CO2 [RHEA:14353]
  Cofactors: Mg(2+)
  Function: Catalyzes the decarboxylation of 3-keto-L-gulonate-6-P into L-xylulose-5-P. Is involved in the anaerobic L-ascorbate utilization.
  Evidence for the pathway: by sequence model
Step 3 of 4: L-ribulose-5-phosphate 3-epimerase UlaE, gene ulaE (SeSA_A4655), UniProt B4TT29, EC 5.1.3.22
  L-ribulose 5-phosphate = L-xylulose 5-phosphate [RHEA:18497]
  Function: Catalyzes the isomerization of L-xylulose-5-phosphate to L-ribulose-5-phosphate. Is involved in the anaerobic L-ascorbate utilization.
  Evidence for the pathway: by sequence model
